Automatic matches of the figure's words to Homo sapiens gene names (unchecked): CTNNB1, BATF3, MYC, CXCL10, APC, CCL4, CD47, CCL5, IL33, CXCL2, TP53, PTEN

Caption: β-catenin: immune exclusion mediated by activation of the WNT–β-catenin pathway occurs when expression of CC-chemokine ligand 4 (CCL4) is inhibited and thus basic leucine zipper transcriptional factor ATF-like 3 lineage dendritic cells (BATF3 DCs) are no longer recruited into the tumour microenvironment. Consequently, owing to a lack of CXC-chemokine ligand 10 (CXCL10) production by BATF3 DCs, no T cell priming occurs, and effector T cells are not recruited into the tumour. MYC: activation of MYC signalling enhances the expression of leukocyte surface antigen CD47 and programmed cell death 1 ligand 1 (PDL1) on tumour cells through transcriptional regulation. Expression of these immune inhibitory molecules interferes with antigen uptake by antigen-presenting cells (APCs) via engagement with signal regulator protein-α (SIRPα) and inhibits T cell function via PD1 engagement, respectively. LKB1: loss of liver kinase B1 (LKB1) signalling within tumour cells results in increased expression of various cytokines, including interleukin-6 (IL-6), IL-33 and CXCL7. IL-6 mediates recruitment of neutrophils into the tumour microenvironment, an immunosuppressive cell type that contributes to reduced T cell infiltration and promotes T cell dysfunction. LKB1 mutations can also lead to activation of MYC signalling within the same tumour cells, providing potential crosstalk between pathways. PTEN: loss of PTEN protein function and thereby activation of PI3K inhibits lipidation of the autophagosome protein LC3 and autophagy in tumour cells, a process that can diminish T cell priming and also mediate resistance to T cell-mediated apoptosis. TP53: effector T cell exclusion from the tumour can occur owing to inactivating TP53 mutations, which results in reduced chemokine production by tumour cells. In particular, TP53-mutated tumour cells lack production of key chemokines required for the recruitment of natural killer (NK) cells and T cells, which is required for NK cell recruitment into the tumour microenvironment.
Paper: Impact of oncogenic pathways on evasion of antitumour immune responses. Stefani Spranger, et al. Nat Rev Cancer. 2018 Mar;18(3):139-147. PMC6685071, F2
Pathway figure: Impact of oncogenic pathways on evasion of antitumour immune responses
